Cholinesterase inhibitor
KEGG drug group DG01595

## Class
  Neuropsychiatric agent

## Members
  Acetylcholinesterase inhibitor
  D02565  Dimetacrine (INN)
  DG00982  Tacrine
  D08555  Tacrine (INN)
  D02068  Tacrine hydrochloride (USP)
  DG00983  Donepezil
  D07869  Donepezil (JAN/INN)  <JP>
  D00670  Donepezil hydrochloride (JP19/USP)  <JP/US>
  DG00984  Rivastigmine
  D03822  Rivastigmine (JAN/USP/INN)  <JP/US>
  D02558  Rivastigmine tartrate  <US>
  DG00985  Galantamine
  D04292  Galantamine (USAN/INN)
  D02173  Galantamine hydrobromide (JAN/USP)  <JP/US>
  D09750  Ipidacrine hydrochloride hydrate (JAN)
  DG03314  Benzgalantamine
  D12930  Benzgalantamine (USAN/INN)
  D12931  Benzgalantamine gluconate (USAN)  <US>
  DG00987  Neostigmine
  D08261  Neostigmine (BAN)
  D00995  Neostigmine bromide (JAN/USP/INN)  <JP>
  D00998  Neostigmine methylsulfate (JP19/USP)  <JP/US>
  DG00988  Pyridostigmine
  C07410  Pyridostigmine
  D00487  Pyridostigmine bromide (JP19/USP/INN)  <JP/US>
  DG00989  Distigmine
  C16823  Distigmine
  D01228  Distigmine bromide (JP19/INN)  <JP>
  DG00990  Ambenonium
  C07773  Ambenonium
  D01001  Ambenonium chloride (JP19/INN)  <JP>
  DG01395  Itopride
  D08094  Itopride (INN)
  D02729  Itopride hydrochloride (JAN)  <JP>
  D08838  Acotiamide hydrochloride (USAN); Acotiamide hydrochloride hydrate (JAN)  <JP>
  DG01131  Ecothiopate
  C06975  Echothiophate
  D02193  Echothiophate iodide (USP); Ecothiopate iodide (JP19/INN)  <US>
  D00667  Demecarium bromide (USP/INN)
  DG01132  Physostigmine
  D00196  Physostigmine (USP)
  D02418  Physostigmine salicylate (JAN/USP)
  D03826  Physostigmine sulfate (USP)
  D00043  Isoflurophate
  D00994  Edrophonium chloride (JP19/USP/INN)  <JP>
  DG01379  Latrepirdine
  D09917  Latrepirdine (USAN/INN)
  D09918  Latrepirdine dihydrochloride (USAN)
  DG03220  Buntanetap
  D12318  Buntanetap (USAN)
  D12319  Buntanetap tartrate (USAN)
  D03239  Ladostigil tartrate (USAN)
  D03378  Caracemide (USAN)
  D03751  Icopezil maleate (USAN)
  D03791  Dichlorvos (USAN/INN)
  D06288  Velnacrine maleate (USAN)
  Butyrylcholinesterase inhibitor
  DG00984  Rivastigmine
  D03822  Rivastigmine (JAN/USP/INN)  <JP/US>
  D02558  Rivastigmine tartrate  <US>
  DG01395  Itopride
  D08094  Itopride (INN)
  D02729  Itopride hydrochloride (JAN)  <JP>
  D00043  Isoflurophate
